acyl coenzyme A oxidase (ACX1, UniProt O65202)

Organism: Arabidopsis thaliana
Cofactors: FAD
EC: 1.3.3.6

Reactions catalysed:
cis-5-enoyl-CoA + Oxygen => trans2,cis-5-dienoyl-CoA + Hydrogen peroxide
3-oxo-2-(cis-2'-pentenyl)-cyclopentane-1-octanoyl-CoA + Oxygen => 3-oxo-2-(cis-2'-pentenyl)-cyclopentane-1-(E-octa-2-enoyl)-CoA + Hydrogen peroxide
3-oxo-2-(cis-2'-pentenyl)-cyclopentane-1-hexanoyl-CoA + Oxygen => 3-oxo-2-(cis-2'-pentenyl)-cyclopentane-1-(E-hexa-2-enoyl)-CoA + Hydrogen peroxide
3-oxo-2-(cis-2'-pentenyl)-cyclopentane-1-butanoyl-CoA + Oxygen => 3-oxo-2-(cis-2'-pentenyl)-cyclopentane-1-(E-buta-2-enoyl)-CoA + Hydrogen peroxide

Function:
Acyl coenzyme A oxidase is an enzyme in the peroxisome that catalyzes a reaction in fatty acid beta-oxidation II whereby a cis-5-enoyl-CoA is converted into a trans2,cis-5-dienoyl-CoA. In Arabidopsis thalian, acyl coenzyme A oxidase is encoded by 4 differentially expressed genes (ACX1, ACX2, ACX3, ACX4). It requires FAD as a cofactor.